Pathway: protoporphyrin-IX biosynthesis
Organism: Clostridium botulinum (strain Eklund 17B / Type B)

Class: Porphyrin-containing compound metabolism

Sub-pathway: 5-aminolevulinate from L-glutamyl-tRNA(Glu)
Step 1 of 2: Glutamyl-tRNA reductase, gene hemA (CLL_A2909), UniProt B2TPD9, EC 1.2.1.70
  (S)-4-amino-5-oxopentanoate + tRNA(Glu) + NADP(+) = L-glutamyl-tRNA(Glu) + NADPH + H(+) [RHEA:12344]
  Function: Catalyzes the NADPH-dependent reduction of glutamyl-tRNA(Glu) to glutamate 1-semialdehyde (GSA).
  Evidence for the pathway: by sequence model
Step 2 of 2: Glutamate-1-semialdehyde 2,1-aminomutase, gene hemL (CLL_A2904), UniProt B2TPD4, EC 5.4.3.8
  (S)-4-amino-5-oxopentanoate = 5-aminolevulinate [RHEA:14265]
  Cofactors: pyridoxal 5'-phosphate
  Location: Cytoplasm
  Evidence for the pathway: by sequence model

Sub-pathway: coproporphyrinogen-III from 5-aminolevulinate
Step 2 of 4: Porphobilinogen deaminase, gene hemC (CLL_A2907), UniProt B2TPD7, EC 2.5.1.61
  4 porphobilinogen + H2O = hydroxymethylbilane + 4 NH4(+) [RHEA:13185]
  Cofactors: dipyrromethane
  Evidence for the pathway: by sequence model
